MNXR191804: ABC-type teichoic-acid transporter

Reaction: a polyisoprenyl-minor wall teichoic acid (B. subtilis 168) [side 1] + H(+) [side 2] + ADP [side 2] + phosphate [side 2] = a polyisoprenyl-minor wall teichoic acid (B. subtilis 168) [side 2] + ATP [side 2] + H2O [side 2]
Mass and charge balanced. Transport between compartments.
EC numbers: 7.5.2.4 (ABC-type teichoic-acid transporter)

The same reaction in each source database:
- MetaCyc TRANS-RXN-321: a polyisoprenyl-minor wall teichoic acid (B. subtilis 168) [inside] + ATP [inside] + H2O [inside] => a polyisoprenyl-minor wall teichoic acid (B. subtilis 168) [outside] + ADP [inside] + phosphate [inside] + H+ [inside]
